volatile benzenoid biosynthesis I (ester formation)

Organism: Arabidopsis thaliana
Source: AraCyc PMN 17

Reaction steps:
1. benzyl alcohol + acetyl-CoA => benzyl acetate + coenzyme A (EC 2.3.1.224; RXN-6762)
   enzyme: acetyl-CoA-benzylalcohol acetyltransferase, encoded by AT1G32910, AT1G78990, AT1G31490, AT5G16410
2. benzyl alcohol + benzoyl-CoA => benzyl benzoate + coenzyme A (EC 2.3.1.196; RXN-6724)
   no enzyme is linked to this step in the database
3. S-adenosyl-L-methionine + salicylate => methylsalicylate + S-adenosyl-L-homocysteine (EC 2.1.1.274; RXN-6723)
   enzyme: salicylate carboxymethyltransferase, encoded by AT4G36470, AT5G04370, AT2G14060, AT5G38020, AT5G04380, AT5G66430, AT3G21950
   enzyme: S-adenosyl-L-methionine:benzoic acid-salicylic acid carboxymethyltransferase, encoded by AtBSMT1 (AT3G11480.1); activated by (-)-methyl jasmonate
   enzyme: indole-3-acetate carboxyl methyltransferase, encoded by AT5G55250; evidence: PMID 18367217, 16169896, 12897246, 17499822. Note: IAMT1 is capable of methylating indole-3-acetic acid (IAA) in vitro [PMID 12897246, 16169896]. Methylation fundamentally affects the biochemical properties of this major phytohormone by changing it from an acidic compound to a nonpolar compound. The biological function of methyl-IAA (MeIAA) is still under investigation, but, low levels of this compound can be detected in Arabidopsis tissue [PMID 18367217]. In addition, overexpression of the IAMT1 enzyme can cause several auxin-related phenotypes including leaf curvature and altered gravitropism [PMID 16169896]. IAMT1 transcript expression varies across tissues and throughout development. There is a notably high level of expression in leaf margins with correlates well with the phenotypes observed in plants with altered levels of IAMT1[PMID 16169896]. IAMT1 is a member of the SABATH family of methyltransferases. Purified recombinant AtIAMT1 has a kcat of 0.092 s^-1 with (indol-3-yl)acetate and a calculated catalytic efficiency of 2200 s^-1 M^-1 (Kcat/Km) [PMID 12897246]. Structural analysis has identified the S-adenosyl-L-methionine binding pocket of the SAM-salicylic acid methyltransferase member of the SABATH family from Clarkia breweri [PMID 12897246], and AtIAMT1 shares all of the conserved amino acids in this pocket [PMID 17499822]. However, the tryptophan226 residue in the salicyclic acid binding pocket is replaced by a glycine in both PtIAMT1 and AtIAMT1, suggesting that this residue is important for determining substrate specificity [PMID 12897246, 17499822].
   enzyme: S-adenosyl L-methionine:jasmonic acid carboxyl methyltransferase, encoded by AT1G19640; evidence: PMID 11287667. Note: The subcellular location has been determined by immunolocalization in [PMID 11287667]. The Km for SAM is 6.3 uM and for JA 38.5uM.
4. S-adenosyl-L-methionine + benzoate => methyl benzoate + S-adenosyl-L-homocysteine (EC 2.1.1.273; RXN-6722)
   enzyme: S-adenosyl-L-methionine:benzoic acid-salicylic acid carboxymethyltransferase, encoded by AtBSMT1 (AT3G11480.1); activated by (-)-methyl jasmonate
   enzyme: benzoate O-methyltransferase, encoded by AT5G04370, AT2G14060, AT5G38020, AT5G04380, AT5G66430, AT3G21950
   enzyme: S-adenosyl L-methionine:jasmonic acid carboxyl methyltransferase, encoded by AT1G19640; evidence: PMID 11287667. Note: The subcellular location has been determined by immunolocalization in [PMID 11287667]. The Km for SAM is 6.3 uM and for JA 38.5uM.

Genes (14): AT1G32910, AT1G78990, AT1G31490, AT5G16410, AT4G36470, BSMT1, NAMT1, AT2G14060, AT5G38020, IAMT1, AT5G04380, JMT, AT5G66430, AT3G21950

Identifier: PWY-4203
Pathway class: Metabolic Clusters; Volatile Benzenoid Biosynthesis
References: PMID 15326281, 12732318, 9489012, 14617060, 12226525

Summary:
Supporting evidence for this pathway in Arabidopsis thaliana col: This pathway is on the list of Accept-If-Predicted Pathways (AIPP) generated for the COMET project, which includes pathways that are present widely throughout the plant kingdom. The AIPP list contains pathways that are automatically accepted if they are predicted for any plant species database. However, AIPP pathways are not automatically imported into databases if they are not predicted by the Pathologic program. Summary from MetaCyc: General Background A broad variety of volatile ester compounds have been found to constitute components of complex cocktails in numerous plants emitted to serve in both reproductive and vegetative processes. More than 1.000 low-molecular-weight organic compounds have been identified to date [PMID 15326281], most of them components of floral scents. The flower volatiles function as pollinator attractants but may also be involved in defense mechanism, such as airborne signals to attract natural predators of herbivores [PMID 12732318], to directly repel herbivores or to activate defense-related genes in neighboring plants or healthy tissue in infected plants. Methylbenzoate, methylsalicylate, benzylbenzoate and benzylacetate are found and investigated in floral scents of Clarkia breweri and Arabidopsis thaliana. Together with cinnamoic esters, terpenoids, fatty acid derivatives, C5-branched compounds, and various nitrogen and sulfur containing compounds [PMID 15326281] benzenoid esters form the core of physiologically active volatiles in plants. Certain volatiles such as methylsalicylate and methyl jasmonate (jasmonic acid biosynthesis) are also thought to be involved in cell-to-cell signaling. Special information: The acetyl CoA:acetyl alcohol acetyltransferase (BEAT) catalyzes the formation of benzylacetate in Clarkia breweri which represents 20 to 40% of the total scent output of this plant. Two other major volatiles benzylbenzoate and methylsalicylate account for 5% each of the scent [PMID 9489012]. In Arabidopsis thaliana the emission of methylsalicylate and methylbenzoate has been observed as a response to biotic and abiotic stress. The enzyme(s) catalyzing those reactions SAMT (salicylic acid methyltransferase) and BAMT (benzoic acid methyltransferase) - together with the THeobromine synthase termed as SABATH family - represent a structural related group with no significant sequence similarity to other methyltransferases. The Arabidopsis thaliana gene AtBSMT1 and its ortholog in Arabidopsis lyrata (AlBSMT1) can use both substrates (salicylic acid, benzoic acid) but express different substrate affinities [PMID 14617060]. Benzoyl-coenzyme A (CoA):benzyl alcohol benzoyl transferase (BEBT) identified from Clarkia breweri catalyzes the formation of benzylbenzoate (a major volatile) with a broader substrate specificity towards other alcohols and acetyl CoAs. Interestingly, the most similar protein to BEBT found in Arabidopsis does not accept benzoyl CoA but catalyzes the formation of cis-3-hexen-1-yl acetate, another green-leaf volatile using acetyl CoA as substrate [PMID 12226525].
